Text mining of the figure suggests these Homo sapiens genes: EGFR, STAT3, PTEN, TSC1, MTOR, EIF4E

Caption: Schematic of EGFR and mTOR signaling network, and signaling mediator effects associated with rapamycin and/or EKI-785 treatments. A notation of an “E” or “R,” in association with a signaling pathway, indicates where the pathway is blocked by EKI-785 or rapamycin, respectively.
Paper: Disruption of Parallel and Converging Signaling Pathways Contributes to the Synergistic Antitumor Effects of Simultaneous mTOR and EGFR Inhibition in GBM Cells. Ravi D Rao, et al. Neoplasia. 2005 Oct;7(10):921-929. PMC1502028, Figure 4
Pathway figure: EGFR and mTOR signaling network, and signaling mediator effects associated with rapamycin and/or EKI-785 treatments
